Organism: Saccharomyces cerevisiae
Source: iPTMnet
Note: the organism is that of the substrates

Substrates (phosphorylation sites) (1):
- CKB1 (casein kinase 2 regulatory subunit CKB1): S111 (PhosphoGRID); PMID 17563356, 19684113, 21177495

Enzyme: RIO1
